CRYBA1
Organism: Homo sapiens
Identifier: P05813
Protein name: Beta-crystallin A3

Regulation collected from pathway and interaction resources:
- AR (Androgen receptor) regulates transcription of CRYBA1 [HTRIdb; PMID 20610535]
- Binding partners, no direction known: CRYAA [HINT, Lit-BM-17; PMID 19401464, 26657544]; CRYAB [HINT, Lit-BM-17, SPIKE; PMID 17046756, 19401464]; CRYBA1 [HINT, HPRD, Lit-BM-17; PMID 17662718, 19401464, 8961355]; CRYBB1 [HINT, HPRD, IntAct; PMID 17662718, 25910212, 21516116, 25416956]; CRYBB2 [HINT, HPRD, HuRI; PMID 17662718]; CRYBB3 [HINT, HPRD, HuRI, IntAct; PMID 17662718, 25416956, 32296183]

Intercellular roles and location: intracellular